# Notch signaling pathway
Organism: Homo sapiens
Source: CPAD, pathway category

Members (23):
1. ADAM10, BHLHE41, DLL4, EGFL7, FAM83D, FBXW7, FOXA1, HNF1B, KRT19, MDK, MSX1, NOTCH1, NR4A3, OIP5, PDGFD, POFUT1, RUNX3, S100A16, STRAP, SYNJ2BP, TFAP2A, THY1, YAP1